Apoa1 (MGI:MGI:88049)
Organism: Mus musculus
Type: Gene Ontology causal activity model

Annotated activities:
- Apoa1 has cholesterol transfer activity [PMID 15269218]
- Apoa1 has high-density lipoprotein particle binding [PMID 14595002]
- Apoa1 has identical protein binding; input Apoa1 [PMID 11744719]
- Apoa1 has lipid binding [PMID 8049247]
- Apoa1 has lipid carrier activity [PMID 11744719]
- Apoa1 has lipoprotein particle binding [PMID 8049247]
- Apoa1 acts causally upstream of or within not intracellular protein localization [PMID 9325076]
- Apoa1 acts causally upstream of or within phospholipid metabolic process [PMID 9795222]
- Apoa1 acts causally upstream of or within endothelial cell proliferation [PMID 16339487]
- Apoa1 acts causally upstream of or within lipid storage [PMID 8647961]
- Apoa1 acts causally upstream of or within lipoprotein biosynthetic process [PMID 16245952]
- Apoa1 acts causally upstream of or within regulation of protein phosphorylation [PMID 12869555]
- Apoa1 acts causally upstream of or within cholesterol transport [PMID 9507992]
- Apoa1 acts causally upstream of or within negative regulation of hydrolase activity [PMID 15995171]
- Apoa1 acts causally upstream of or within obsolete positive regulation of transferase activity [PMID 16245952]
- Apoa1 acts causally upstream of or within adrenal gland development [PMID 8647961]
- Apoa1 acts causally upstream of or within cholesterol biosynthetic process [PMID 8647961]
- Apoa1 acts causally upstream of or within glucocorticoid metabolic process [PMID 8647961]
- Apoa1 acts causally upstream of or within cholesterol efflux [PMID 15269218]
- Apoa1 acts causally upstream of or within cholesterol metabolic process [PMID 9795222]
- Apoa1 acts causally upstream of or within blood vessel endothelial cell migration [PMID 16339487]
- Apoa1 acts causally upstream of or within not axon regeneration [PMID 7798939]
- Apoa1 acts causally upstream of or within regulation of intestinal cholesterol absorption [PMID 10073953]
- Apoa1 has protein binding; input Rabl2; occurs in testis [PMID 23055941]
- Apoa1 has protein binding; input Abca1 [PMID 16204232]
Other statements:
- Apoa1 (located in extracellular region) [PMID 15793583]
- Apoa1 (located in extracellular region) [PMID 7751823]